Ligand: molindone
Type: synthetic organic, approved drug

Targets:
- 5-HT2A receptor [HTR2A] (antagonist; pKi 6.5; human; PMID 12629531)
- H1 receptor [HRH1] (antagonist; pKi 5.7; human; PMID 12629531)